Irinotecan Action Pathway (SMP0000433, PW000238)

Organism: Homo sapiens
Category: Metabolite Pathway / Drug Action

Reactions and transport:
1. Transport: Irinotecan [Extracellular Space] => Irinotecan [Cytoplasm]; transporter: Multidrug resistance protein 1 (ABCB1)
2. Transport: Irinotecan [Cytoplasm] => Irinotecan [Extracellular Space]; transporter: Canalicular multispecific organic anion transporter 1 (ABCC2), Multidrug resistance protein 1 (ABCB1)
3. Irinotecan [Liver, Cytoplasm] + Water [Liver, Cytoplasm] + Adenosine triphosphate [Liver, Cytoplasm] => Irinotecan [Extracellular Space] + Phosphate [Liver, Cytoplasm] + Adenosine diphosphate [Liver, Cytoplasm]; catalyst: Multidrug resistance protein 1 (ABCB1) in Cell Membrane, Canalicular multispecific organic anion transporter 1 (ABCC2) in Cell Membrane; EC 3.6.3.44
4. Irinotecan => NPC; catalyst: Cytochrome P450 3A4 (CYP3A4), Cytochrome P450 3A5 (CYP3A5); in Cytoplasm
5. Water + NPC => SN-38 + Carboxylate; catalyst: Liver carboxylesterase 1 (CES1), Cocaine esterase (CES2); in Endoplasmic Reticulum
6. Transport: SN-38 [Extracellular Space] => SN-38 [Cytoplasm]; transporter: Multidrug resistance-associated protein 1 (ABCC1), Solute carrier organic anion transporter family member 1B1 (SLCO1B1)
7. Transport: SN-38 [Cytoplasm] => SN-38 [Extracellular Space]; transporter: ATP-binding cassette sub-family G member 2 (ABCG2), Canalicular multispecific organic anion transporter 1 (ABCC2), Multidrug resistance protein 1 (ABCB1)
8. SN-38 [Liver, Cytoplasm] + Water [Liver, Cytoplasm] + Adenosine triphosphate [Liver, Cytoplasm] => SN-38 [Extracellular Space] + Phosphate [Liver, Cytoplasm] + Adenosine diphosphate [Liver, Cytoplasm]; catalyst: Canalicular multispecific organic anion transporter 1 (ABCC2) in Cell Membrane, Multidrug resistance protein 1 (ABCB1) in Cell Membrane, ATP-binding cassette sub-family G member 2 (ABCG2) in Cell Membrane; EC 3.6.3.44
9. SN-38 + Uridine diphosphate glucuronic acid => SN-38 Glucuronide + Uridine 5'-diphosphate; catalyst: UDP-glucuronosyltransferase 1-10 (UGT1A10), UDP-glucuronosyltransferase 1-9 (UGT1A9), UDP-glucuronosyltransferase 1-1 (UGT1A1, HSPA5, PDIA4, PDIA6, PPIB, SDF2L1, ERP29, HSP90B1, DNAJB11, PDIA2, HYOU1); EC 2.4.1.17; in Endoplasmic Reticulum
10. Transport: SN-38 Glucuronide [Cytoplasm] => SN-38 Glucuronide [Extracellular Space]; transporter: Canalicular multispecific organic anion transporter 1 (ABCC2)
11. SN-38 Glucuronide [Liver, Cytoplasm] + Water [Liver, Cytoplasm] + Adenosine triphosphate [Liver, Cytoplasm] => SN-38 Glucuronide [Extracellular Space] + Phosphate [Liver, Cytoplasm] + Adenosine diphosphate [Liver, Cytoplasm]; catalyst: Canalicular multispecific organic anion transporter 1 (ABCC2) in Cell Membrane
12. Irinotecan => APC; catalyst: Cytochrome P450 3A4 (CYP3A4); in Cytoplasm
13. Water [Cytoplasm] + Irinotecan [Cytoplasm] => SN-38 [Endoplasmic Reticulum] + Carboxylate [Endoplasmic Reticulum]; catalyst: Liver carboxylesterase 1 (CES1) in Cytoplasm, Cholinesterase (BCHE) in Extracellular Space, Cocaine esterase (CES2) in Cytoplasm

Regulation:
Inhibition (-): SN-38 inhibition of DNA topoisomerase 1; SN-38; DNA topoisomerase 1 (TOP1) [Nucleus]

Linked pathways:
SN-38 inhibition of DNA topoisomerase 1

Proteins:
Cytochrome P450 3A4 (CYP3A4, P08684); Cytochrome P450 3A5 (CYP3A5, P20815); UDP-glucuronosyltransferase 1-10 (UGT1A10, Q9HAW8); UDP-glucuronosyltransferase 1-9 (UGT1A9, O60656); UDP-glucuronosyltransferase 1-1 (UGT1A1, P22309); Liver carboxylesterase 1 (CES1, P23141); DnaJ homolog subfamily B member 11 (DNAJB11, Q9UBS4); HSP90B1 protein (HSP90B1, Q96GW1); Cocaine esterase (CES2, O00748); Stromal cell-derived factor 2-like protein 1 (SDF2L1, Q9HCN8); Endoplasmic reticulum resident protein 29 (ERP29, P30040); Protein disulfide-isomerase A4 (PDIA4, P13667); Protein disulfide-isomerase A6 (PDIA6, Q15084); Peptidyl-prolyl cis-trans isomerase B (PPIB, P23284); HYOU1 protein (HYOU1, Q6IN67); Protein disulfide-isomerase A2 (PDIA2, Q13087); 78 kDa glucose-regulated protein (HSPA5, P11021); Cholinesterase (BCHE, P06276); DNA topoisomerase 1 (TOP1, P11387); Solute carrier organic anion transporter family member 1B1 (SLCO1B1, Q9Y6L6); ATP-binding cassette sub-family G member 2 (ABCG2, Q9UNQ0); Multidrug resistance-associated protein 1 (ABCC1, P33527); Canalicular multispecific organic anion transporter 1 (ABCC2, Q92887); Multidrug resistance protein 1 (ABCB1, P08183)

Metabolites:
APC; Adenosine diphosphate; Adenosine triphosphate; Carboxylate; Irinotecan; NPC; Phosphate; SN-38; SN-38 Glucuronide; Uridine 5'-diphosphate; Uridine diphosphate glucuronic acid; Water

Summary:
Irinotecan is a medication commonly sold as Camptosar, used to stop the growth of cancer cells, and to stop the spread of cancer cells in the human body. Specifically cancers of the rectum and of the colon. Commonly used in combination with chemotherapy. Irinotecan works through its active metabolite, SN-38, which inhibits the action of topoisomerase I. This enzyme is responsible for creating single-strand breaks in DNA during replication. These single-strands are reversible. SN-38 and Irinotecan binding to topoisomerase I-DNA complex results in the prevention of religation the DNA strand mentioned above, which creates double-strand DNA breakage. This breakage leads to cell death. Irinotecan is taken orally, but can also be injected.

References:
PMID 12188913, PMID 9358934, PMID 15618713, PMID 2876781, PMID 1967175, PMID 10358072, PMID 10601278, PMID 10644574, PMID 11278867, PMID 15208328, PMID 17050692, PMID 11181494, PMID 3460094, PMID 3267210, PMID 8569713, PMID 7811260, PMID 2732228, PMID 22290738, PMID 8797578, PMID 8662992